CHRD
Organism: Homo sapiens
Protein name: Chordin

Receptors in cell-cell communication lists:
1. BMP15 (Bone morphogenetic protein 15): listed by OmniPath ligrecextra; inhibition
2. BMP2 (Bone morphogenetic protein 2): listed by OmniPath ligrecextra; inhibition; PMID 15064755
3. BMP4 (Bone morphogenetic protein 4): listed by OmniPath ligrecextra; inhibition
4. BMP5 (Bone morphogenetic protein 5): listed by OmniPath ligrecextra; inhibition
5. BMP6 (Bone morphogenetic protein 6): listed by OmniPath ligrecextra; inhibition
6. BMP7 (Bone morphogenetic protein 7): listed by OmniPath ligrecextra; inhibition
7. BMP8A (Bone morphogenetic protein 8A): listed by OmniPath ligrecextra; inhibition
8. BMP8B (Bone morphogenetic protein 8B): listed by OmniPath ligrecextra; inhibition
9. GDF5 (Growth/differentiation factor 5): listed by OmniPath ligrecextra; inhibition
10. GDF6 (Growth/differentiation factor 6): listed by OmniPath ligrecextra; inhibition
11. GDF7 (Growth/differentiation factor 7): listed by OmniPath ligrecextra; inhibition